Automatic matches of the figure's words to Homo sapiens gene names (unchecked): LDLR, CYP7A1, CES1, ABCG8, ABCG5, SIRT1, PCSK9, LCAT, TG, NPC1L1, ABCA1, LPL, CD36

Caption: Mechanism of diosgenin and its analogs in lipid metabolism. Diosgenin and its analogs can affect plasma cholesterol, triglyceride, and fatty acid levels by inhibiting SREBPs and its downstream proteins related to lipid metabolism via regulation of SIRT1/AMPK signaling pathway, Akt/FoxO signaling pathway, LXR signaling pathway and inhibiting lipid metabolism enzymes (LPL, PL, HL). In addition, PPAR signaling pathway and PGC1α/ ERα signaling pathway also play important roles in plasma lipid metabolism. Diosgenin and its analogs can also inhibit hepatic cholesterol synthesis by inhibiting HMG-CoA reductase and increase HDL by improving LCAT. Among these analogs, tomatidine can inhibit cholesterol esterification by inhibiting ACAT, thereby reducing serum LDL and cholesterol esters. During local plaque cholesterol metabolism, diosgenin and its analogs also inhibit foam cell formation by inhibiting Notch signaling pathway and inhibit cholesterol intake by regulating scavenger receptors (SR-A, CD36 and LOX-1) via inhibition of p38 MAPK and promote cholesterol efflux mediated by ABCA1 via inhibition of the expression of miR-19/miR-33a/b. Diosgenin and its analogs can also promote the excretion of liver cholesterol, inhibit the absorption of intestinal cholesterol by promoting the expression of ABCG 5/8 and inhibiting the expression of NPC1L1 in the liver and intestine. In addition, diosgenin can promote the CES-1/SRB1/ CYP7A1/ FXR signaling pathway in the liver, which promote the transformation of cholesterol into bile acids and excretion from feces, and can also decrease CES-1, SRB1 and FXR in the intestine, which inhibits cholesterol absorption. At the same time, MPD and PD promote the up-regulation of LDLR and the transport of circulating cholesterol to the liver by inhibiting PCSK9.
Paper: Diosgenin and Its Analogs: Potential Protective Agents Against Atherosclerosis. Dan Wang, et al. Drug Des Devel Ther. 2022;16:2305-2323. PMC9304635, F2
Pathway figure: Diosgenin and Its Analogs: Potential Protective Agents Against Atherosclerosis
